EC 3.5.5.1: nitrilase (BRENDA) (part 6 of 8)
Reaction: A nitrile + 2 H2O = a carboxylate + NH3

Cilia, E.; Fabbri, A.; Uriani, M.; Scialdone, G.G., Ammendola, S. The signature amidase from Sulfolobus solfataricus belongs to the CX3C subgroup of enzymes cleaving both amides and nitriles. Ser195 and Cys145 are predicted to be the active site nucleophiles (2005), FEBS J., 272, 4716-4724.
Organisms: Saccharolobus solfataricus, Saccharolobus solfataricus P2
Protein: SSO2122 (P95896) [Saccharolobus solfataricus, Saccharolobus solfataricus P2]
Substrates and products: 3-anilinoproprionitrile + 2 H2O -> 3-anilinopropionate + NH3 [Saccharolobus solfataricus]; benzonitrile + 2 H2O -> benzoate + NH3 [Saccharolobus solfataricus, Saccharolobus solfataricus P2]; cinnamonitrile + 2 H2O -> cinnamic acid + NH3 (cinnamonitrile is a substrate for mutant enzyme K96R, no activity with wild-type enzyme) [Saccharolobus solfataricus]; malononitrile + 2 H2O -> malonate + NH3 [Saccharolobus solfataricus]; phenylglycinenitrile + 2 H2O -> phenylglycine + NH3 [Saccharolobus solfataricus]; trichloroacetonitrile + 2 H2O -> trichloroacetate + NH3 [Saccharolobus solfataricus]
Inhibitors (-): phenylmethanesulfonyl fluoride (inhibits amide conversion more than 94% and completely suppresses nitrile hydrolysis) [Saccharolobus solfataricus]
KM: 0.0000000005 mM for trichloroacetonitrile (pH 7.4, 70°C, wild-type enzyme) [Saccharolobus solfataricus]; 0.000000009 mM for phenylglycinenitrile (pH 7.4, 70°C, mutant enzyme K96R) [Saccharolobus solfataricus]; 0.0000000097 mM for Cinnamonitrile (pH 7.4, 70°C, mutant enzyme K96R) [Saccharolobus solfataricus]; 0.000000024 mM for phenylglycinenitrile (pH 7.4, 70°C, wild-type enzyme) [Saccharolobus solfataricus]; 0.0000000495 mM for Malononitrile (pH 7.4, 70°C, wild-type enzyme) [Saccharolobus solfataricus]; 0.000000103 mM for 3-anilinoproprionitrile (pH 7.4, 70°C, mutant enzyme K96R) [Saccharolobus solfataricus]; 0.00000013 mM for trichloroacetonitrile (pH 7.4, 70°C, mutant enzyme K96R) [Saccharolobus solfataricus]; 0.000000157 mM for 3-anilinoproprionitrile (pH 7.4, 70°C, wild-type enzyme) [Saccharolobus solfataricus]; 0.000000609 mM for Malononitrile (pH 7.4, 70°C, mutant enzyme K96R) [Saccharolobus solfataricus]; 0.000005 mM for Benzonitrile (pH 7.4, 70°C, wild-type enzyme) [Saccharolobus solfataricus]; 0.000006 mM for Benzonitrile (pH 7.4, 70°C, mutant enzyme K96R) [Saccharolobus solfataricus]
kcat: 0.01 s-1 for trichloroacetonitrile (pH 7.4, 70°C, wild-type enzyme) [Saccharolobus solfataricus]; 0.016 s-1 for Cinnamonitrile (pH 7.4, 70°C, mutant enzyme K96R) [Saccharolobus solfataricus]; 0.016 s-1 for phenylglycinenitrile (pH 7.4, 70°C, mutant enzyme K96R) [Saccharolobus solfataricus]; 0.04 s-1 for phenylglycinenitrile (pH 7.4, 70°C, wild-type enzyme) [Saccharolobus solfataricus]; 0.09 s-1 for Benzonitrile (pH 7.4, 70°C, wild-type enzyme) [Saccharolobus solfataricus]; 0.14 s-1 for Malononitrile (pH 7.4, 70°C, wild-type enzyme) [Saccharolobus solfataricus]; 0.18 s-1 for 3-anilinoproprionitrile (pH 7.4, 70°C, mutant enzyme K96R) [Saccharolobus solfataricus]; 0.225 s-1 for trichloroacetonitrile (pH 7.4, 70°C, mutant enzyme K96R) [Saccharolobus solfataricus]; 0.28 s-1 for 3-anilinoproprionitrile (pH 7.4, 70°C, wild-type enzyme) [Saccharolobus solfataricus]; 1.05 s-1 for Malononitrile (pH 7.4, 70°C, mutant enzyme K96R) [Saccharolobus solfataricus]
Specific activity: 0.0006 µmol/min/mg (pH 7.4, 70°C, substrate: benzonitrile) [Saccharolobus solfataricus]
Variants: K96R (retains the ability to hydrolyse amides but hydrolyses nitriles more efficiently than the wild-type enzyme) [Saccharolobus solfataricus]
Thermal stability: 70 °C (enzyme remains active for about 6 days) [Saccharolobus solfataricus]; 95 °C (half-life: 5 h) [Saccharolobus solfataricus]
Cloning: expression in Escherichia coli [Saccharolobus solfataricus]
Names used: SsAH [Saccharolobus solfataricus]; SSO2122 (ordered locus name) [Saccharolobus solfataricus]

Rucka, L.; Volkova, O.; Pavlik, A.; Kaplan, O.; Kracik, M.; Ne?vera, J.; Martinkova, L.; Patek, M. Expression control of nitrile hydratase and amidase genes in Rhodococcus erythropolis and substrate specificities of the enzymes (2014), Antonie van Leeuwenhoek, 105, 1179-1190.
Organisms: Rhodococcus erythropolis, Rhodococcus erythropolis A4
Protein: B1GY01 [Rhodococcus erythropolis, Rhodococcus erythropolis A4]
Substrates and products: (2-chlorophenyl)(hydroxy)acetonitrile + H2O -> 2-(2-chlorophenyl)-2-hydroxyacetamide [Rhodococcus erythropolis, Rhodococcus erythropolis A4]; (2-ethylphenyl)(hydroxy)acetonitrile + H2O -> 2-(2-ethylphenyl)-2-hydroxyacetamide [Rhodococcus erythropolis, Rhodococcus erythropolis A4]; (3E)-2-hydroxypent-3-enenitrile + H2O -> (3E)-2-hydroxypent-3-enamide [Rhodococcus erythropolis, Rhodococcus erythropolis A4]; benzamide + H2O -> benzoate + NH3 [Rhodococcus erythropolis, Rhodococcus erythropolis A4]; hydroxy(3-phenoxyphenyl)acetonitrile + H2O -> 2-hydroxy-2-(3-phenoxyphenyl)acetamide [Rhodococcus erythropolis, Rhodococcus erythropolis A4]; hydroxy(4-methylphenyl)acetonitrile + H2O -> 2-hydroxy-2-(4-methylphenyl)acetamide [Rhodococcus erythropolis]
Subunits: x * 55000, SDS-PAGE [Rhodococcus erythropolis]
Molecular weight: 55000 Da (x * 55000, SDS-PAGE) [Rhodococcus erythropolis]
Cloning: expressed in Escherichia coli DH5alpha cells [Rhodococcus erythropolis]
Purification: ion exchange and hydrophobic and hydrophobic interaction chromatography [Rhodococcus erythropolis]

Duca, D.; Rose, D.R.; Glick, B.R. Characterization of a nitrilase and a nitrile hydratase from Pseudomonas sp. UW4 that converts indole-3-acetonitrile to produce indole-3-acetic acid (2014), Appl. Environ. Microbiol., 80, 4640-4649.
Organisms: Pseudomonas sp.
Protein: K9NKH3
Substrates and products: indole-3-acetonitrile + H2O -> indole-3-acetic acid + NH3
Subunits: x * 32848, calculated from amino acid sequence
Molecular weight: 32848 Da (x * 32848, calculated from amino acid sequence)
pH optimum: 6
Temperature optimum: 50 °C
pI: 5.7 (calculated from amino acid sequence)
Cloning: expressed in Escherichia coli DH5alpha cells
Purification: Ni Sepharose 6 column chromatography
Names used: NIT

Li, H.; Yang, T.; Gong, J.S.; Xiong, L.; Lu, Z.M.; Li, H.; Shi, J.S.; Xu, Z.H. Improving the catalytic potential and substrate tolerance of Gibberella intermedia nitrilase by whole-cell immobilization (2015), Bioprocess Biosyst. Eng., 38, 189-197.
Organisms: Fusarium proliferatum, Fusarium proliferatum CA3-1
Natural substrates and products: 3-cyanopyridine + 2 H2O -> nicotinic acid + NH3 [Fusarium proliferatum, Fusarium proliferatum CA3-1]
pH optimum: 7 (free enzyme) [Fusarium proliferatum]; 8 (immobilized enzyme) [Fusarium proliferatum]
Temperature optimum: 40 °C (free and immobilized enzyme) [Fusarium proliferatum]
Thermal stability: 30-50 °C (the half-lives of alginate-immobilized cells at 30, 40 and 50°C are 315, 117.5 and 10.9 h, respectively) [Fusarium proliferatum]
Stability: maximal nitrilase activity of alginate-immobilized cells is obtained under conditions of 2% (w/v) alginate, 0.6% (w/v) CaCl2, 0.4 g cell/g alginate, and 1.8 mm bead size [Fusarium proliferatum]
Names used: NIT1 [Fusarium proliferatum]

Cai, W.; Su, E.; Zhu, S.; Ren, Y.; Wei, D. Characterization of a nitrilase from Arthrobacter aurescens CYC705 for synthesis of iminodiacetic acid (2014), J. Gen. Appl. Microbiol., 60, 207-214.
Organisms: Paenarthrobacter aurescens, Paenarthrobacter aurescens CYC705
Protein: S5M6X9 [Paenarthrobacter aurescens, Paenarthrobacter aurescens CYC705]
Substrates and products: 1,2-phenylenediacetonitrile + H2O -> ? + NH3 (0.063% activity compared to iminodiacetonitrile) [Paenarthrobacter aurescens]; 1,4-dicyanobutane + H2O -> ? + NH3 (27.1% activity compared to iminodiacetonitrile) [Paenarthrobacter aurescens]; 2-cyanopyridine + 2 H2O -> pyridine 2-carboxylic acid + NH3 (3.27% activity compared to iminodiacetonitrile) [Paenarthrobacter aurescens]; 3-hydroxyglutaronitrile + H2O -> ? + NH3 (1.15% activity compared to iminodiacetonitrile) [Paenarthrobacter aurescens]; 3-hydroxypropionitrile + H2O -> 3-hydroxypropionic acid + NH3 (2.57% activity compared to iminodiacetonitrile) [Paenarthrobacter aurescens]; 3-phenylpropionitrile + H2O -> 3-phenylpropionic acid + NH3 (7.24% activity compared to iminodiacetonitrile) [Paenarthrobacter aurescens, Paenarthrobacter aurescens CYC705]; 4-chlorobutyronitrile + H2O -> 4-chlorobutyric acid + NH3 (11.1% activity compared to iminodiacetonitrile) [Paenarthrobacter aurescens]; 4-cyanopyridine + 2 H2O -> pyridine 4-carboxylic acid + NH3 (2.48% activity compared to iminodiacetonitrile) [Paenarthrobacter aurescens]; butanedinitrile + H2O -> ? + NH3 (104.8% activity compared to iminodiacetonitrile) [Paenarthrobacter aurescens]; cinnamonitrile + H2O -> cinnamic acid + NH3 (7.87% activity compared to iminodiacetonitrile) [Paenarthrobacter aurescens]; iminodiacetonitrile + 2 H2O -> iminodiacetic acid + 2 NH3 (100% activity) [Paenarthrobacter aurescens, Paenarthrobacter aurescens CYC705]; malononitrile + H2O -> malonic acid + NH3 (78.9% activity compared to iminodiacetonitrile) [Paenarthrobacter aurescens, Paenarthrobacter aurescens CYC705]; mandelonitrile + 2 H2O -> mandelic acid + NH3 (2.38% activity compared to iminodiacetonitrile) [Paenarthrobacter aurescens, Paenarthrobacter aurescens CYC705]; no activity with benzonitrile, phenylacetonitrile, 3-cyanopyridine, glycolonitrile, and dodecanenitrile [Paenarthrobacter aurescens, Paenarthrobacter aurescens CYC705]; valeronitrile + H2O -> valeric acid + NH3 (4.9% activity compared to iminodiacetonitrile) [Paenarthrobacter aurescens]
KM: 43.17 mM for iminodiacetonitrile (at pH 7.2 and 30°C) [Paenarthrobacter aurescens]
kcat: 1.57 s-1 for iminodiacetonitrile (at pH 7.2 and 30°C) [Paenarthrobacter aurescens]
kcat/KM: 0.0363 mM-1 s-1 for iminodiacetonitrile (at pH 7.2 and 30°C) [Paenarthrobacter aurescens]
Subunits: homotetradecamer (14 * 36700, MALDI TOF mass spectrometry) [Paenarthrobacter aurescens]; homotetradecamer (14 * 37000, SDS-PAGE) [Paenarthrobacter aurescens]
Molecular weight: 36700 Da (14 * 36700, MALDI TOF mass spectrometry) [Paenarthrobacter aurescens]; 37000 Da (14 * 37000, SDS-PAGE) [Paenarthrobacter aurescens]; 520000 Da (gel filtration) [Paenarthrobacter aurescens]
pH optimum: 5.8 [Paenarthrobacter aurescens]
pH range: 5.5-7.8 (highly active between pH 5.5 and 7.8) [Paenarthrobacter aurescens]
Temperature optimum: 25 °C [Paenarthrobacter aurescens]
Thermal stability: 20-60 °C (the yield of product decreases sharply after the enzyme is heat-treated at 40°C for 30 min and 1 h. The enzyme completely loses its activity after heat-treatment at 60°C for 30 min. However, this enzyme is relatively stable from 20 to 30°C) [Paenarthrobacter aurescens]
Cloning: expressed in Escherichia coli BL21(DE3) cells [Paenarthrobacter aurescens]
Purification: Ni-NTA column chromatography [Paenarthrobacter aurescens]
Names used: cyc705 [Paenarthrobacter aurescens]

Zhu, X.; Gong, J.; Li, H.; Lu, Z.; Zhou, Z.; Shi, J.; Xu, Z. Characterization and functional cloning of an aromatic nitrilase from Pseudomonas putida CGMCC3830 with high conversion efficiency toward cyanopyridine (2013), J. Mol. Catal. B, 97, 175-183.
Organisms: Pseudomonas putida, Pseudomonas putida CGMCC3830
Natural substrates and products: 3-cyanopyridine + 2 H2O -> nicotinic acid + NH3 [Pseudomonas putida, Pseudomonas putida CGMCC3830]
Substrates and products: 2-chloro-4-cyanopyridine + H2O -> ? (75.9% activity compared to 3-cyanopyridine) [Pseudomonas putida]; 2-cyanopyridine + 2 H2O -> pyridine 2-carboxylic acid + NH3 (1.5% activity compared to 3-cyanopyridine) [Pseudomonas putida]; 3-cyanopyridine + 2 H2O -> nicotinic acid + NH3 (100% activity) [Pseudomonas putida]; 4-cyanopyridine + 2 H2O -> pyridine 4-carboxylic acid + NH3 (79.5% activity compared to 3-cyanopyridine) [Pseudomonas putida]; 4-methoxyphenylacetonitrile + H2O -> 4-methoxyphenylacetic acid + NH3 (0.6% activity compared to 3-cyanopyridine) [Pseudomonas putida]; acetonitrile + H2O -> acetic acid + NH3 (1.0% activity compared to 3-cyanopyridine) [Pseudomonas putida]; acrylonitrile + H2O -> acrylic acid + NH3 (17.2% activity compared to 3-cyanopyridine) [Pseudomonas putida, Pseudomonas putida CGMCC3830]; aminoacetonitrile + H2O -> aminoacetic acid + NH3 (9.0% activity compared to 3-cyanopyridine) [Pseudomonas putida]; benzonitrile + 2 H2O -> benzoic acid + NH3 (70.4% activity compared to 3-cyanopyridine) [Pseudomonas putida, Pseudomonas putida CGMCC3830]; beta-aminopropionitrile + H2O -> beta-aminopropionic acid + NH3 (8.6% activity compared to 3-cyanopyridine) [Pseudomonas putida]; iminodiacetonitrile + 2 H2O -> iminodiacetic acid + 2 NH3 (27% activity compared to 3-cyanopyridine) [Pseudomonas putida, Pseudomonas putida CGMCC3830]; no activity with isopentanenitrile, adiponitrile, 2-chloro-3-cyanopyridine, and mandelonitrile [Pseudomonas putida, Pseudomonas putida CGMCC3830]; pentanenitrile + H2O -> ? (1.6% activity compared to 3-cyanopyridine) [Pseudomonas putida]; pyrazinecarbonitrile + H2O -> ? (32.7% activity compared to 3-cyanopyridine) [Pseudomonas putida]; succinonitrile + H2O -> succinic acid + NH3 (21.74% activity compared to 3-cyanopyridine) [Pseudomonas putida]
Inhibitors (-): Ag+ (complete inhibition at 1 mM) [Pseudomonas putida]; ascorbic acid (68% residual activity at 1 mM) [Pseudomonas putida]; Co2+ (44.9% residual activity at 1 mM) [Pseudomonas putida]; Cu2+ (19.7% residual activity at 1 mM) [Pseudomonas putida]; EDTA (93.2% residual activity at 1 mM) [Pseudomonas putida]; Fe2+ (75.4% residual activity at 1 mM) [Pseudomonas putida]; Fe3+ (53.3% residual activity at 1 mM) [Pseudomonas putida]; Hg+ (complete inhibition at 1 mM) [Pseudomonas putida]; iodoacetamide (56.6% residual activity at 1 mM) [Pseudomonas putida]; Mn2+ (67.4% residual activity at 1 mM) [Pseudomonas putida]; not inhibited by L-glutathione, L-cysteine, dithiothreitol, and 8-hydroxyquinoline [Pseudomonas putida]; N-ethylmaleimide (57.3% residual activity at 1 mM) [Pseudomonas putida]; Ni2+ (21.6% residual activity at 1 mM) [Pseudomonas putida]; Zn2+ (57% residual activity at 1 mM) [Pseudomonas putida]
KM: 27.9 mM for 3-Cyanopyridine (at pH 7.5 and 30°C) [Pseudomonas putida]
Subunits: homooctamer (8 * 41000, SDS-PAGE) [Pseudomonas putida]
Molecular weight: 41000 Da (8 * 41000, SDS-PAGE) [Pseudomonas putida]; 310000 Da (gel filtration) [Pseudomonas putida]
pH optimum: 7.5 [Pseudomonas putida]
pH range: 7-8 (more than 80% activity between pH 7.0 and 8.0) [Pseudomonas putida]
Temperature optimum: 40 °C [Pseudomonas putida]
Temperature range: 30-50 °C (more than 70% activity between 30 and 50°C. A reaction temperature of 55°C leads to almost totally inactivation of the enzyme) [Pseudomonas putida]
pI: 5.2 (isoelectric focusing) [Pseudomonas putida]
Cloning: expressed in Escherichia coli Rosetta-gami (DE3) cells [Pseudomonas putida]
Purification: ammonium sulfate precipitation, butyl-Sepharose column chromatography, Q-Sepharose column chromatography, and Superdex 200 gel filtration [Pseudomonas putida]

Gong, J.S.; Li, H.; Zhu, X.Y.; Lu, Z.M.; Wu, Y.; Shi, J.S.; Xu, Z.H. Fungal His-tagged nitrilase from Gibberella intermedia: gene cloning, heterologous expression and biochemical properties (2012), PLoS ONE, 7, e50622.
Organisms: Fusarium proliferatum, Fusarium proliferatum CA3-1
Natural substrates and products: 3-cyanopyridine + 2 H2O -> nicotinic acid + NH3 (100% activity, the enzyme is highly specific towards heterocyclic nitriles such as 3- and 4-cyanopyridine) [Fusarium proliferatum]; 4-cyanopyridine + 2 H2O -> pyridine 4-carboxylic acid + NH3 (69.25% activity compared to 3-cyanopyridine, the enzyme is highly specific towards heterocyclic nitriles such as 3- and 4-cyanopyridine) [Fusarium proliferatum]
Substrates and products: 2-chloro-3-cyanopyridine + H2O -> ? (0.21% activity compared to 3-cyanopyridine) [Fusarium proliferatum]; 2-chloro-4-cyanopyridine + H2O -> ? (7.48% activity compared to 3-cyanopyridine) [Fusarium proliferatum]; 4-cyanopyridine + 2 H2O -> pyridine 4-carboxylic acid + NH3 (0.07% activity compared to 3-cyanopyridine) [Fusarium proliferatum]; acetonitrile + H2O -> acetate + NH3 (2.31% activity compared to 3-cyanopyridine) [Fusarium proliferatum, Fusarium proliferatum CA3-1]; acrylonitrile + H2O -> acrylic acid + NH3 (43.96% activity compared to 3-cyanopyridine) [Fusarium proliferatum, Fusarium proliferatum CA3-1]; adiponitrile + H2O -> adipic acid + NH3 (106.29% activity compared to 3-cyanopyridine) [Fusarium proliferatum, Fusarium proliferatum CA3-1]; benzonitrile + 2 H2O -> benzoic acid + NH3 (42.14% activity compared to 3-cyanopyridine) [Fusarium proliferatum]; glycinonitrile + H2O -> ? (23.27% activity compared to 3-cyanopyridine) [Fusarium proliferatum]; iminodiacetonitrile + 2 H2O -> iminodiacetic acid + 2 NH3 (58.07% activity compared to 3-cyanopyridine) [Fusarium proliferatum, Fusarium proliferatum CA3-1]; isovaleronitrile + H2O -> isovaleric acid + NH3 (47.17% activity compared to 3-cyanopyridine) [Fusarium proliferatum]; no activity with mandelonitrile and geranyl nitrile [Fusarium proliferatum, Fusarium proliferatum CA3-1]; phenylacetonitrile + 2 H2O -> phenylacetate + NH3 (21.59% activity compared to 3-cyanopyridine) [Fusarium proliferatum]; succinonitrile + H2O -> succinic acid + NH3 (64.22% activity compared to 3-cyanopyridine) [Fusarium proliferatum]; valeronitrile + H2O -> valeric acid + NH3 (45.07% activity compared to 3-cyanopyridine) [Fusarium proliferatum]
Metals and ions: Mg2+ (110% activity at 1 mM) [Fusarium proliferatum]
Activators (+): EDTA (114% activity at 1 mM) [Fusarium proliferatum]
Inhibitors (-): Ag+ (complete inhibition at 1 mM) [Fusarium proliferatum]; Ba2+ (about 76% residual activity at 1 mM) [Fusarium proliferatum]; Ca2+ (about 77% residual activity at 1 mM) [Fusarium proliferatum]; Co2+ (1 mM decreases the enzyme activity to about 90%) [Fusarium proliferatum]; Cu2+ (about 75% residual activity at 1 mM) [Fusarium proliferatum]; ethanol (a relative activity of 49% is detected in 5% (v/v) of ethanol) [Fusarium proliferatum]; Fe2+ (about 79% residual activity at 1 mM) [Fusarium proliferatum]; Li+ (about 70% residual activity at 1 mM) [Fusarium proliferatum]; methanol (the enzyme is relatively active in 5% (v/v) methanol with 60% of the enzyme activity remaining) [Fusarium proliferatum]; Ni2+ (1 mM decreases the enzyme activity to about 90%) [Fusarium proliferatum]; Pb2+ (about 78% residual activity at 1 mM) [Fusarium proliferatum]; Propanol (a relative activity of 6% is detected in 5% (v/v) of propanol) [Fusarium proliferatum]; Zn2+ (1 mM decreases the enzyme activity to about 90%) [Fusarium proliferatum]
KM: 12.11 mM for 3-Cyanopyridine (at pH 7.2 and 30°C) [Fusarium proliferatum]
Subunits: x * 37000, SDS-PAGE [Fusarium proliferatum]; x * 35940, calculated from amino acid sequence [Fusarium proliferatum]
Molecular weight: 35940 Da (x * 35940, calculated from amino acid sequence) [Fusarium proliferatum]; 37000 Da (x * 37000, SDS-PAGE) [Fusarium proliferatum]
pH optimum: 7.8 [Fusarium proliferatum]
Temperature optimum: 45 °C [Fusarium proliferatum]
Temperature range: 20-50 °C (the nitrilase activity gradually increases from 20°C to 45°C and is lost rapidly above 50°C) [Fusarium proliferatum]
Organic solvents: when 20% (v/v) of organic solvent is used, the enzyme activity sharply decreases and only can be detected with very low activity except that in methanol and 2-chloromethane (40% and 10% of activity retaining, respectively) [Fusarium proliferatum]
Cloning: expressed in Escherichia coli Rosetta-gami (DE3) cells [Fusarium proliferatum]
Purification: Ni-NTA column chromatography [Fusarium proliferatum]

Martinkova, L.; Vesela, A.B.; Rinagelova, A.; Chmatal, M. Cyanide hydratases and cyanide dihydratases emerging tools in the biodegradation and biodetection of cyanide (2015), Appl. Microbiol. Biotechnol., 99, 8875-8882 .
Organisms: Bacillus pumilus
Protein: B3GNT7
Variants: E327G/Q86R/E96G/D254E/E35K/Q322R/E327G/Q86R/E6G/D254E/E327G (mutamt enzyme shows activity at pH 10. The wild-type enzyme exhibits the optimum activity at pH 8 and is not able to hydrolyze HCN at pH higher than 9. However, cyanide wastes should be maintained at alkaline pH to prevent HCN release. Therefore, the CynD from Bacillus pumilus was engineered for an increased activity under these conditions (pH 9-10), and several mutants were shown to meet this requirement)
pH optimum: 8 (wild-type enzyme)
Application: analysis (tools in the biodegradation and biodetection of cyanide)
Names used: CynD

Jez, J. Plant nitrilase A new job for an old enzyme (2019), Biochem. J., 476, 1105-1107 .
Organisms: Arabidopsis thaliana
Protein: NIT1 (P32961)
Function: malfunction (Arabidopsis nit1 knockout lines display a loss in the production of deaminated glutathione with accumulation of higher levels of the glutathione breakdown products cysteinylglycine and cystathionine); physiological function (the enzyme functions as a metabolite repair enzyme that removes deaminated glutathione from the cytoplasm and plastids)
Localisation: cytoplasm; plastid
Names used: Nit1 nitrilase

Sharma, N.; Verma, R.; Savitri, R.; Bhalla, T.C. Classifying nitrilases as aliphatic and aromatic using machine learning technique (2018), 3 Biotech, 8, 68 .
Organisms: Aeribacillus pallidus, Arenibacter latericius, Blastomyces dermatitidis, Blastomyces dermatitidis ER-3, Burkholderia sp. BT03, Butyrivibrio sp. MC2021, Calidithermus chliarophilus, Cellulophaga algicola DSM 14237, Chryseobacterium sp. UNC8MFCol, Desulfatibacillum aliphaticivorans, Drepanopeziza brunnea, Drepanopeziza brunnea MB_m1, Dyadobacter alkalitolerans, Flexithrix dorotheae, Fodinicurvata sediminis, Maribacter antarcticus, Maricaulis maris, Maricaulis maris MCS10, Morganella morganii subsp. morganii, Morganella morganii subsp. morganii KT, Niabella soli, Niabella soli DSM 19437, Pantoea sp. AS-PWVM4, Parabacteroides gordonii, Pedobacter jeongneungensis, Pseudomonas oleovorans, Pseudomonas oleovorans CECT:5344, Pseudomonas sp. GM41, Pseudonocardia spinosispora, Rhizobium leguminosarum bv. trifolii, Rhizobium leguminosarum bv. trifolii WSM1325, Rhodococcus aetherivorans, Rubellimicrobium mesophilum, Rubellimicrobium mesophilum DSM 19309, Runella slithyformis, Sediminispirochaeta bajacaliforniensis, Sphingobacterium thalpophilum, Stappia stellulata, Synechocystis sp. PCC 6803, Thalassospira lucentensis, Tomitella biformata, Arabidopsis thaliana, Bacillus sp. OxB-1, Bordetella bronchiseptica, Burkholderia cenocepacia, Burkholderia multivorans, Burkholderia multivorans CGD1, Geodermatophilus obscurus, Geodermatophilus obscurus ATCC 25078, Janthinobacterium sp. Marseille, Methanosarcina mazei, Methanosarcina mazei BAA-159, Microscilla marina, Microscilla marina ATCC 23134, Nocardiopsis dassonvillei ATCC 23218, Pseudomonas entomophila, Pseudomonas entomophila L48, Saccharomyces cerevisiae, Saccharomyces cerevisiae RM11-1a, Scheffersomyces stipitis, Scheffersomyces stipitis ATCC 58785, Shewanella sediminis, Shewanella sediminis HAW-EB3, Streptomyces albus, Streptomyces albus J1074, Thalassiosira pseudonana
Protein: NIT3 (P46010) [Arabidopsis thaliana]; nit (P82605) [Bacillus sp. OxB-1]; BB1116 (A0A0H3LIT0) [Bordetella bronchiseptica]; BCAL3323 (B4EE44) [Burkholderia cenocepacia]; B9BCZ1 [Burkholderia multivorans, Burkholderia multivorans CGD1]; Gobs_0048 (D2SGH7) [Geodermatophilus obscurus, Geodermatophilus obscurus ATCC 25078]; A6T0X3 [Janthinobacterium sp. Marseille]; MM_1229 (Q8PXI9) [Methanosarcina mazei, Methanosarcina mazei BAA-159]; M23134_05124 (A1ZD79) [Microscilla marina, Microscilla marina ATCC 23134]; Ndas_5171 (D7B8P3) [Nocardiopsis dassonvillei ATCC 23218]; Q1I7X1 [Pseudomonas entomophila, Pseudomonas entomophila L48]; SCRG_05336 (B3LU11) [Saccharomyces cerevisiae, Saccharomyces cerevisiae RM11-1a]; NIT1 (A3LXL4) [Scheffersomyces stipitis, Scheffersomyces stipitis ATCC 58785]; Ssed_0525 (A8FQL4) [Shewanella sediminis, Shewanella sediminis HAW-EB3]; D6B7V7 [Streptomyces albus, Streptomyces albus J1074]; NIT2 (B8C1M9) [Thalassiosira pseudonana]
Function: metabolism (use of script based method for classification of aliphatic and aromatic group of nitrilases. The algorithm can be used as a tool to classify nitrilases as aliphatic and aromatic class. The overall accuracy achieved is 95.00%. These machine learning techniques can be used to predict different features of the gene/protein and selection of these algorithms for the prediction of gene/protein function) [Pseudomonas oleovorans, Aeribacillus pallidus, Synechocystis sp. PCC 6803, Arenibacter latericius, Arabidopsis thaliana, Maricaulis maris, Rhizobium leguminosarum bv. trifolii, Burkholderia multivorans, Thalassiosira pseudonana, Saccharomyces cerevisiae, Scheffersomyces stipitis, Methanosarcina mazei, Bacillus sp. OxB-1, Pseudomonas entomophila, Shewanella sediminis, Microscilla marina, Janthinobacterium sp. Marseille, Burkholderia cenocepacia, Bordetella bronchiseptica, Geodermatophilus obscurus, Nocardiopsis dassonvillei ATCC 23218, Streptomyces albus, Pantoea sp. AS-PWVM4, Fodinicurvata sediminis, Thalassospira lucentensis, Cellulophaga algicola DSM 14237, Pseudomonas sp. GM41, Burkholderia sp. BT03, Morganella morganii subsp. morganii, Rubellimicrobium mesophilum, Tomitella biformata, Pedobacter jeongneungensis, Flexithrix dorotheae, Sediminispirochaeta bajacaliforniensis, Niabella soli, Butyrivibrio sp. MC2021, Dyadobacter alkalitolerans, Maribacter antarcticus, Chryseobacterium sp. UNC8MFCol, Calidithermus chliarophilus, Sphingobacterium thalpophilum, Desulfatibacillum aliphaticivorans, Parabacteroides gordonii, Pseudonocardia spinosispora, Stappia stellulata, Rhodococcus aetherivorans, Drepanopeziza brunnea, Blastomyces dermatitidis, Runella slithyformis]

Vesela, A.B.; Rucka, L.; Kaplan, O.; Pelantova, H.; Ne?vera, J.; Patek, M.; Martinkova, L. Bringing nitrilase sequences from databases to life the search for novel substrate specificities with a focus on dinitriles (2016), Appl. Microbiol. Biotechnol., 100, 2193-2202 .
Organisms: Aspergillus luchuensis, Aspergillus luchuensis IFO 4308
Protein: nit1 (G7XTA8) [Aspergillus luchuensis, Aspergillus luchuensis IFO 4308]
Substrates and products: 1,2-phenylenediacetonitrile + H2O -> 1,2-phenylenediacetic acid + NH3 [Aspergillus luchuensis]; 1,3-phenylenediacetonitrile + H2O -> 1,3-phenylenediacetic acid + NH3 [Aspergillus luchuensis]; 1,4-phenylenediacetonitrile + H2O -> 1,4-phenylenediacetic acid + NH3 [Aspergillus luchuensis]; 2-cyanophenyl acetonitrile + H2O -> ? [Aspergillus luchuensis]; 2-cyanopyridine + 2 H2O -> pyridine 2-carboxylic acid + NH3 [Aspergillus luchuensis, Aspergillus luchuensis IFO 4308]; 3-cyanopyridine + H2O -> pyridine 3-carboxylic acid + NH3 [Aspergillus luchuensis]; 4-cyanophenyl acetonitrile + H2O -> ? [Aspergillus luchuensis]; 4-cyanopyridine + H2O -> pyridine 4-carboxylic acid + NH3 [Aspergillus luchuensis]; benzonitrile + 2 H2O -> benzoic acid + NH3 [Aspergillus luchuensis, Aspergillus luchuensis IFO 4308]; fumaronitrile + H2O -> fumaric acid + NH3 [Aspergillus luchuensis, Aspergillus luchuensis IFO 4308]; no activity with: benzonitrile, (R,S)-mandelonitrile and [Aspergillus luchuensis, Aspergillus luchuensis IFO 4308]; phenylacetonitrile + 2 H2O -> phenylacetate + NH3 [Aspergillus luchuensis, Aspergillus luchuensis IFO 4308]
pH optimum: 8 (assay at) [Aspergillus luchuensis]
Temperature optimum: 30 °C (assay at) [Aspergillus luchuensis]
Names used: NitAk1 [Aspergillus luchuensis]

Zhang, Z.J.; Cai, R.F.; Xu, J.H. Characterization of a new nitrilase from Hoeflea phototrophica DFL-43 for a two-step one-pot synthesis of (S)-?-amino acids (2018), Appl. Microbiol. Biotechnol., 102, 6047-6056 .
Organisms: Hoeflea phototrophica, Hoeflea phototrophica DFL-43
Substrates and products: 2-chloromandelonitrile + H2O -> ? (7% of the activity as compared to benzoylacetonitrile) [Hoeflea phototrophica, Hoeflea phototrophica DFL-43]; 2-chlorophenylacetonitrile + H2O -> ? (38% of the activity as compared to benzoylacetonitrile) [Hoeflea phototrophica]; 3-chlorobenzoylacetonitrile + H2O -> ? (43% of the activity as compared to benzoylacetonitrile) [Hoeflea phototrophica]; 3-methoxylbenzoylacetonitrile + H2O -> ? (38% of the activity as compared to benzoylacetonitrile) [Hoeflea phototrophica]; 4-chlorobenzoylacetonitrile + H2O -> ? (16% of the activity as compared to benzoylacetonitrile) [Hoeflea phototrophica]; acetonitrile + H2O -> acetic acid + NH3 (12% of the activity as compared to benzoylacetonitrile) [Hoeflea phototrophica, Hoeflea phototrophica DFL-43]; benzoylacetonitrile + H2O -> ? [Hoeflea phototrophica]; glycolonitrile + H2O -> ? (18% of the activity as compared to benzoylacetonitrile) [Hoeflea phototrophica]; mandelonitrile + H2O -> ? (32% of the activity as compared to benzoylacetonitrile) [Hoeflea phototrophica, Hoeflea phototrophica DFL-43]; no activity detected with: benzonitrile, 3-cyanopyridine, 2,3-dicyanopyrazine [Hoeflea phototrophica, Hoeflea phototrophica DFL-43]; phenylacetonitrile + H2O -> ? (160% of the activity as compared to benzoylacetonitrile) [Hoeflea phototrophica, Hoeflea phototrophica DFL-43]
Inhibitors (-): Ag+ (10 mM, complete loss of activity) [Hoeflea phototrophica]; Cu2+ (10 mM, 94% loss of activity) [Hoeflea phototrophica]; EDTA (10 mM, 20% loss of activity) [Hoeflea phototrophica]; Fe2+ (10 mM, 59% loss of activity) [Hoeflea phototrophica]; Hg2+ (10 mM, complete loss of activity) [Hoeflea phototrophica]; Mg2+ (10 mM, 15% loss of activity) [Hoeflea phototrophica]; Mn2+ (10 mM, 24% loss of activity) [Hoeflea phototrophica]; Ni2+ (10 mM, 83% loss of activity) [Hoeflea phototrophica]; Pb2+ (10 mM, 15% loss of activity) [Hoeflea phototrophica]; Zn2+ (10 mM, 20% loss of activity) [Hoeflea phototrophica]
KM: 4.2 mM for benzoylacetonitrile (pH 8.5, 50°C) [Hoeflea phototrophica]
kcat: 170 s-1 for benzoylacetonitrile (pH 8.5, 50°C) [Hoeflea phototrophica]
kcat/KM: 40.48 mM-1 s-1 for benzoylacetonitrile (pH 8.5, 50°C) [Hoeflea phototrophica]
pH optimum: 8.5 (100 mM Tris-HCl buffer) [Hoeflea phototrophica]
pH range: 6-9 (more than 70% of the maximum activity is retained between pH 6.0 and 9.0) [Hoeflea phototrophica]
Temperature optimum: 50 °C [Hoeflea phototrophica]
Temperature range: 40-55 °C (40°C: about 60% of maximal activity, 55°C: about 35% of maximal activity) [Hoeflea phototrophica]
Thermal stability: 30 °C (24 h, no loss of activity) [Hoeflea phototrophica]; 40 °C (half-life: 12 h) [Hoeflea phototrophica]; 50 °C (half-life: 3 h) [Hoeflea phototrophica]; 60 °C (half-life: 1 h) [Hoeflea phototrophica]
Organic solvents: Acetone (5% (v/v), about 60% loss of activity) [Hoeflea phototrophica]; acetonitrile (5% (v/v), no loss of activity) [Hoeflea phototrophica]; dimethylformamide (5% (v/v), about 15% loss of activity) [Hoeflea phototrophica]; DMSO (5% (v/v), about 10% loss of activity) [Hoeflea phototrophica]; Ethanol (5% (v/v), about 15% loss of activity) [Hoeflea phototrophica]; Methanol (5% (v/v), no loss of activity) [Hoeflea phototrophica]
Cloning: overexpressed in Escherichia coli BL21 (DE3) [Hoeflea phototrophica]
Application: synthesis (a cascade reaction for the synthesis of optically pure (S)-beta-phenylalanine from benzoylacetonitrile was developed by coupling HpN with an omega-transaminase from Polaromonas sp. JS666 in toluene-water biphasic reaction system using beta-alanine as an amino donor. Various (S)-beta-amino acids can be produced from benzoylacetonitrile derivatives with moderate to high conversions (73-99%) and excellent enantioselectivity (above 99% enantiomeric exess). Great potential of this cascade reaction for the practical synthesis of (S)-beta-phenylalanine) [Hoeflea phototrophica]

Xue, Y.P.; Jiao, B.; Hua, D.E.; Cheng, F.; Liu, Z.Q.; Zheng, Y.G. Improving catalytic performance of an arylacetonitrilase by semirational engineering (2017), Bioprocess Biosyst. Eng., 40, 1565-1572 .
Organisms: uncultured organism
Protein: Q6RWE0
Substrates and products: 2-chloromandelonitrile + H2O -> 2-chloromandelic acid + NH3; 3-chloromandelonitrile + H2O -> 3-chloromandelic acid + NH3; 4-chloromandelonitrile + H2O -> 3-chloromandelic acid + NH3; mandelonitrile + H2O -> mandelic acid + NH3
KM: 0.76 mM for mandelonitrile (pH 7.5, 40°C, mutant enzyme S190G); 1.98 mM for mandelonitrile (pH 7.5, 40°C, wild-type enzyme); 3.89 mM for 2-chloromandelonitrile (pH 7.5, 40°C, mutant enzyme S190G); 3.98 mM for 2-chloromandelonitrile (pH 7.5, 40°C, wild-type enzyme); 5.47 mM for 3-chloromandelonitrile (pH 7.5, 40°C, mutant enzyme S190G); 5.67 mM for 3-chloromandelonitrile (pH 7.5, 40°C, wild-type enzyme); 6.08 mM for 4-chloromandelonitrile (pH 7.5, 40°C, mutant enzyme S190G); 6.15 mM for 4-chloromandelonitrile (pH 7.5, 40°C, wild-type enzyme)
kcat: 1.3 s-1 for 2-chloromandelonitrile (pH 7.5, 40°C, wild-type enzyme); 1.82 s-1 for 2-chloromandelonitrile (pH 7.5, 40°C, mutant enzyme S190G); 1.98 s-1 for 3-chloromandelonitrile (pH 7.5, 40°C, wild-type enzyme); 2.2 s-1 for 4-chloromandelonitrile (pH 7.5, 40°C, wild-type enzyme); 3.07 s-1 for 4-chloromandelonitrile (pH 7.5, 40°C, mutant enzyme S190G); 3.41 s-1 for 3-chloromandelonitrile (pH 7.5, 40°C, mutant enzyme S190G); 4.6 s-1 for mandelonitrile (pH 7.5, 40°C, wild-type enzyme); 13.23 s-1 for mandelonitrile (pH 7.5, 40°C, mutant enzyme S190G)
kcat/KM: 0.33 mM-1 s-1 for 2-chloromandelonitrile (pH 7.5, 40°C, wild-type enzyme); 0.35 mM-1 s-1 for 3-chloromandelonitrile (pH 7.5, 40°C, wild-type enzyme); 0.36 mM-1 s-1 for 4-chloromandelonitrile (pH 7.5, 40°C, wild-type enzyme); 0.47 mM-1 s-1 for 2-chloromandelonitrile (pH 7.5, 40°C, mutant enzyme S190G); 0.5 mM-1 s-1 for 4-chloromandelonitrile (pH 7.5, 40°C, mutant enzyme S190G); 0.62 mM-1 s-1 for 3-chloromandelonitrile (pH 7.5, 40°C, mutant enzyme S190G); 2.33 mM-1 s-1 for mandelonitrile (pH 7.5, 40°C, wild-type enzyme); 17.38 mM-1 s-1 for mandelonitrile (pH 7.5, 40°C, mutant enzyme S190G)
Variants: S190G (mutant enzyme exhibits 3fold higher specific activity toward mandelonitrile compared with that of wild-type)
Names used: NitA